Caption: A graphical representation of the plant-associated lifestyle of MSSRF30T. (1) Absence of receptors for fucose, bile salts, sialic acid, and chitinase genes; lack of transporters LldP, VexAB/CD/EF, and sialic acid uptake systems, which are prerequisites for animal host association. (2) Plant-derived ACC is taken up and degraded by ACC deaminase, mitigating ethylene stress under salinity. (3) Plant-generated ROS is detoxified by glutathione peroxidase. (4) Tricalcium phosphate solubilized via a PQQ-independent pathway, releasing phosphate for plant uptake. (5) Presence of PEP-CTERM domains and (6) pili facilitate root surface attachment. (7) Chemosensing of AI-2-like plant signals triggers a phosphorelay quorum-sensing cascade like that observed in V. harveyi (79). (8) Siderophores produced chelate Fe; Fe-siderophore complexes are imported via TonB and ABC transporters, aiding both plant and bacterial Fe acquisition. (9) Root exudate sugars, amino acids, and choline are taken up and metabolized; choline is converted to glycine betaine for osmoprotection. (10) Controlled expression of CAZymes enables selective degradation of plant polysaccharides during colonization. (11) Uptake of polysaccharide degradation products such as sucrose and glucarate supports growth in the rhizosphere. (12) Aromatic compounds from the host are imported and catabolized via encoded genes. (13) Hrp-type T3SS is activated by plant signals, leading to efficient plant interaction. (14) T6SS might be involved in interbacterial competition and competitive rhizosphere colonization
Paper: Wild rice-associated Vibrio promotes plant growth and exhibits genomic and phenotypic plasticity for plant adaptations. Kirti Kulanthaivel, et al. mSystems. 2025 Nov;10(11). PMC12625758, F7
Pathway figure: Graphical representation of the plant-associated lifestyle of MSSRF30T
